adenosylcobalamin/alpha-ribazole phosphatase
Rhea reaction RHEA:24456

Enzyme classification: EC 3.1.3.73, adenosylcobalamin/alpha-ribazole phosphatase
Equation: alpha-ribazole 5'-phosphate + H2O = alpha-ribazole + phosphate
Left side:
- alpha-ribazole 5'-phosphate [α-ribazole 5'-phosphate(2−)]: CHEBI:57918; formula C14H17N2O7P, charge -2; SMILES Cc1cc2ncn([C@H]3O[C@H](COP(=O)([O-])[O-])[C@@H](O)[C@H]3O)c2cc1C
- H2O [water]: CHEBI:15377; formula H2O, charge 0; SMILES O
Right side:
- alpha-ribazole [α-ribazole]: CHEBI:10329; formula C14H18N2O4, charge 0; SMILES Cc1cc2ncn([C@H]3O[C@H](CO)[C@@H](O)[C@H]3O)c2cc1C
- phosphate [hydrogenphosphate]: CHEBI:43474; formula HO4P, charge -2; SMILES O=P([O-])([O-])O
Reaction SMILES (left to right): CC1=CC2=C(C=C1C)N([C@H]1O[C@H](COP(=O)([O-])[O-])[C@@H](O)[C@H]1O)C=N2.[H]O[H]>>CC1=C(C)C=C2C(=C1)N=CN2[C@H]1O[C@H](CO)[C@@H](O)[C@H]1O.O=P([O-])([O-])O
Status: approved, chemically balanced.
Gene Ontology function: GO:0043755 alpha-ribazole phosphatase activity
Cross-references: EcoCyc RXN-16788; MetaCyc RXN-16788; KEGG R04594

Enzymes curated in Swiss-Prot (4 proteins, 4 organisms):
- Mycobacterium tuberculosis (strain ATCC 25618 / H37Rv): Rv2228c, Bifunctional protein Rv2228c (P9WLH5; experimental; PMID:20363939)
- Salmonella typhimurium (strain LT2 / SGSC1412 / ATCC 700720): cobC, Adenosylcobalamin/alpha-ribazole phosphatase (P39701; experimental; PMID:17209023, PMID:7929373)
- Escherichia coli (strain K12): cobC, Adenosylcobalamin/alpha-ribazole phosphatase (P52086; by similarity)
- Salmonella typhi: cobC, Adenosylcobalamin/alpha-ribazole phosphatase (P58652; by similarity)

Literature: PMID:7929373, PMID:20363939, PMID:17209023
